Relations of Homo sapiens COPS3 in Comparative Toxicogenomics Database, through Pathway Commons
Gene-to-gene relations here were derived automatically, often by joining two papers through a shared chemical. They need not mean that one gene acts on the other.

COPS3 has its expression controlled by FGF2 [PMID 37664457].
COPS3 is affected by 2,3,7,8-tetrachlorodibenzodioxine [PMID 21570461, 22574217]; 4,4'-sulfonyldiphenol [PMID 34186270]; Cuprizon [PMID 34122009]; N(alpha)-methyl-L-tryptophan [PMID 31054353]; Resveratrol [PMID 12002526]; all-trans-retinoic acid [PMID 33167477]; atrazine [PMID 22378314]; benzo[a]pyrene [PMID 27901495]; bisphenol A [PMID 29275510, 31601247]; bisphenol F [PMID 34186270]; cadmium atom [PMID 35301059]; caffeine [PMID 35688186]; calcium dichloride [PMID 25824407]; cisplatin [PMID 27594783]; clozapine [PMID 34122009]; cyclosporin A [PMID 25562108]; dicrotophos [PMID 28302478]; disodium selenite [PMID 18175754]; doxorubicin [PMID 29385562]; ethanol [PMID 29432896]; haloperidol [PMID 34122009]; ivermectin [PMID 32959892]; methyl methanesulfonate [PMID 23649840]; piroxicam [PMID 21858171]; tetrahydropalmatine [PMID 20109541].
COPS3 is affected by uranium atom [PMID 15672453]; valproic acid [PMID 17292431, 25979313].